Arginine metabolism is a central determinant of macrophage polarization
Metabolic modulation of immune cell function: mechanisms and therapeutic implications in cancer immunotherapy. Nina Fenouille, et al. Oncogenesis. 2026 Dec;15(1). PMC13315717, F5

In pro-inflammatory M1 macrophages, arginine is metabolized by iNOS into nitric oxide (NO) and citrulline, supporting antimicrobial activity, glycolysis, a disrupted TCA cycle, citrate/succinate accumulation, ROS production, fatty acid synthesis, and pro-inflammatory cytokine expression (i.e., IL-1β, TNFα). In anti-inflammatory M2 macrophages, arginine is metabolized by ARG1 into ornithine, fueling polyamine and proline synthesis for tissue repair and modulating local T cell responses. M2 polarization depends on oxidative phosphorylation fueled by fatty acid oxidation, with additional regulation via epigenetic mechanisms (acetyl-CoA, lactate, SAM) and post-transcriptional pathways that balance inflammation and tissue homeostasis

Candidate Homo sapiens genes, from OCR of the figure and alias matching: TNF, GAPDH, HIF1A, IL16, IL4R, STAT6, CEBPA, ARG1
